Pathway figure: Targeting ligand-operated chaperone sigma-1 receptors in the treatment of neuropsychiatric disorders
Paper: Targeting ligand-operated chaperone sigma-1 receptors in the treatment of neuropsychiatric disorders. Hayashi Teruo, et al. Expert Opin Ther Targets. ;15(5):557-577. PMC3076924, Fig. 4
Text mining of the figure suggests these Homo sapiens genes: SOD1, EIF2A, ATF6, TRAF2, ATF4, XBP1

Caption: Under ER stress, unfolded proteins accumulated in the ER activate ER sensor proteins PERK, ATF6 and IRE1. IRE1 and ATF6 promote upregulation of ER chaperones via activation of the ER stress response element (ERSE). Activated PERK phosphorylates eIF2α, thus leading to the inhibition of translational initiation of protein synthesis. This process is collectively called the unfolded protein response (UPR). Under prolonged ER stress ER stress, sensor proteins activate cell death pathways, including JNK and CHOP. The ER overloading response (EOR) induced by ER stress activates NF-κB, which leads to the downregulation of Bcl-2. Although protein aggregates formed in neurodegenerative disorders are often, but not always, deposited in the cytoplasm, they destruct UPR and ERAD (ER-associated degradation) systems by interacting with specific ER proteins. β-Amyloid protein and α-synuclein form protein aggregates as well as induce oxidative stress by directly activating ROS generation. ER chaperone Sig-1Rs are upregulated under ER stress to attenuate accumulation of misfolded proteins and EOR. Sig-1Rs promote cell survival in part by transcriptionally upregulating Bcl-2 expression via inhibition of the ROS/NFκB pathway. Blue and red arrows indicate cytoprotective and cell death pathways, respectively.
